# Bphy_4590 regulon

Organism: Burkholderia cepacia AMMD
Source: RegPrecise 3
Regulator type: Transcription factor
Regulation mode: repressor
Size: 4 genes in 2 operons
Method: comparative genomics reconstruction; positions are relative to the first gene's start codon

Regulated operons:
Operon Bphy_4591-Bphy_4592-COG0329
  Site: AAATGTAAGCGGTTACATTC at -21 (score 6.7)
  Bphy_4591 (Bamb_1343): Predicted sugar kinase
  Bphy_4592 (Bamb_1344): Predicted sugar transporter
  COG0329 (Bamb_1345): predited dihydrodipicolinate synthase/N-acetylneuraminate lyase family protein
Operon Bphy_4590
  Site: GAATGTAACCGCTTACATTT at -237 (score 6.7)
  Bphy_4590 (Bamb_1342): Predicted transcriptional regulator, LacI family

Biological process: Sugar utilization
Regulator family: LacI
Regulator locus tag: Bamb_1342
Regulog: Bphy_4590 - Burkholderia
